TRAF7
Organism: Homo sapiens
Identifier: Q6Q0C0
Protein name: E3 ubiquitin-protein ligase TRAF7

Regulation collected from pathway and interaction resources:
1. MAP3K3 (Mitogen-activated protein kinase kinase kinase 3) acts on TRAF7 [BioGRID, HINT, HPRD, IntAct, NetPath, PhosphoPoint, SPIKE; PMID 37043537, 14743216, 15001576, 32707033, 17145710]
2. BIRC6+RPS27A complex activates TRAF7 [SIGNOR; PMID 34199813]
3. BIRC6+UBA52 complex activates TRAF7 [SIGNOR; PMID 34199813]
4. BIRC6+UBB complex activates TRAF7 [SIGNOR; PMID 34199813]
5. BIRC6+UBC complex activates TRAF7 [SIGNOR; PMID 34199813]
6. RPS27A+UBE2A complex activates TRAF7 [SIGNOR; PMID 34199813]
7. RPS27A+UBE2B complex activates TRAF7 [SIGNOR; PMID 34199813]
8. RPS27A+UBE2C complex activates TRAF7 [SIGNOR; PMID 34199813]
9. RPS27A+UBE2D1 complex activates TRAF7 [SIGNOR; PMID 34199813]
10. RPS27A+UBE2D2 complex activates TRAF7 [SIGNOR; PMID 34199813]
11. RPS27A+UBE2D3 complex activates TRAF7 [SIGNOR; PMID 34199813]
12. RPS27A+UBE2D4 complex activates TRAF7 [SIGNOR; PMID 34199813]
13. RPS27A+UBE2E1 complex activates TRAF7 [SIGNOR; PMID 34199813]
14. RPS27A+UBE2E2 complex activates TRAF7 [SIGNOR; PMID 34199813]
15. RPS27A+UBE2E3 complex activates TRAF7 [SIGNOR; PMID 34199813]
16. RPS27A+UBE2G1 complex activates TRAF7 [SIGNOR; PMID 34199813]
17. RPS27A+UBE2G2 complex activates TRAF7 [SIGNOR; PMID 34199813]
18. RPS27A+UBE2H complex activates TRAF7 [SIGNOR; PMID 34199813]
19. RPS27A+UBE2I complex activates TRAF7 [SIGNOR; PMID 34199813]
20. RPS27A+UBE2J1 complex activates TRAF7 [SIGNOR; PMID 34199813]
21. RPS27A+UBE2J2 complex activates TRAF7 [SIGNOR; PMID 34199813]
22. RPS27A+UBE2K complex activates TRAF7 [SIGNOR; PMID 34199813]
23. RPS27A+UBE2L3 complex activates TRAF7 [SIGNOR; PMID 34199813]
24. RPS27A+UBE2L5 complex activates TRAF7 [SIGNOR; PMID 34199813]
25. RPS27A+UBE2L6 complex activates TRAF7 [SIGNOR; PMID 34199813]
26. RPS27A+UBE2M complex activates TRAF7 [SIGNOR; PMID 34199813]
27. RPS27A+UBE2N complex activates TRAF7 [SIGNOR; PMID 34199813]
28. RPS27A+UBE2NL complex activates TRAF7 [SIGNOR; PMID 34199813]
29. RPS27A+UBE2Q1 complex activates TRAF7 [SIGNOR; PMID 34199813]
30. RPS27A+UBE2Q2 complex activates TRAF7 [SIGNOR; PMID 34199813]
31. RPS27A+UBE2R2 complex activates TRAF7 [SIGNOR; PMID 34199813]
32. RPS27A+UBE2S complex activates TRAF7 [SIGNOR; PMID 34199813]
33. RPS27A+UBE2T complex activates TRAF7 [SIGNOR; PMID 34199813]
34. RPS27A+UBE2U complex activates TRAF7 [SIGNOR; PMID 34199813]
35. RPS27A+UBE2V1 complex activates TRAF7 [SIGNOR; PMID 34199813]
36. RPS27A+UBE2V2 complex activates TRAF7 [SIGNOR; PMID 34199813]
37. RPS27A+UBE2W complex activates TRAF7 [SIGNOR; PMID 34199813]
38. RPS27A+UBE2Z complex activates TRAF7 [SIGNOR; PMID 34199813]
39. UBA52+UBE2A complex activates TRAF7 [SIGNOR; PMID 34199813]
40. UBA52+UBE2B complex activates TRAF7 [SIGNOR; PMID 34199813]
41. UBA52+UBE2C complex activates TRAF7 [SIGNOR; PMID 34199813]
42. UBA52+UBE2D1 complex activates TRAF7 [SIGNOR; PMID 34199813]
43. UBA52+UBE2D2 complex activates TRAF7 [SIGNOR; PMID 34199813]
44. UBA52+UBE2D3 complex activates TRAF7 [SIGNOR; PMID 34199813]
45. UBA52+UBE2D4 complex activates TRAF7 [SIGNOR; PMID 34199813]
46. UBA52+UBE2E1 complex activates TRAF7 [SIGNOR; PMID 34199813]
47. UBA52+UBE2E2 complex activates TRAF7 [SIGNOR; PMID 34199813]
48. UBA52+UBE2E3 complex activates TRAF7 [SIGNOR; PMID 34199813]
49. UBA52+UBE2G1 complex activates TRAF7 [SIGNOR; PMID 34199813]
50. UBA52+UBE2G2 complex activates TRAF7 [SIGNOR; PMID 34199813]
51. UBA52+UBE2H complex activates TRAF7 [SIGNOR; PMID 34199813]
52. UBA52+UBE2I complex activates TRAF7 [SIGNOR; PMID 34199813]
53. UBA52+UBE2J1 complex activates TRAF7 [SIGNOR; PMID 34199813]
54. UBA52+UBE2J2 complex activates TRAF7 [SIGNOR; PMID 34199813]
55. UBA52+UBE2K complex activates TRAF7 [SIGNOR; PMID 34199813]
56. UBA52+UBE2L3 complex activates TRAF7 [SIGNOR; PMID 34199813]
57. UBA52+UBE2L5 complex activates TRAF7 [SIGNOR; PMID 34199813]
58. UBA52+UBE2L6 complex activates TRAF7 [SIGNOR; PMID 34199813]
59. UBA52+UBE2M complex activates TRAF7 [SIGNOR; PMID 34199813]
60. UBA52+UBE2N complex activates TRAF7 [SIGNOR; PMID 34199813]
61. UBA52+UBE2NL complex activates TRAF7 [SIGNOR; PMID 34199813]
62. UBA52+UBE2Q1 complex activates TRAF7 [SIGNOR; PMID 34199813]
63. UBA52+UBE2Q2 complex activates TRAF7 [SIGNOR; PMID 34199813]
64. UBA52+UBE2R2 complex activates TRAF7 [SIGNOR; PMID 34199813]
65. UBA52+UBE2S complex activates TRAF7 [SIGNOR; PMID 34199813]
66. UBA52+UBE2T complex activates TRAF7 [SIGNOR; PMID 34199813]
67. UBA52+UBE2U complex activates TRAF7 [SIGNOR; PMID 34199813]
68. UBA52+UBE2V1 complex activates TRAF7 [SIGNOR; PMID 34199813]
69. UBA52+UBE2V2 complex activates TRAF7 [SIGNOR; PMID 34199813]
70. UBA52+UBE2W complex activates TRAF7 [SIGNOR; PMID 34199813]
71. UBA52+UBE2Z complex activates TRAF7 [SIGNOR; PMID 34199813]
72. UBB+UBE2A complex activates TRAF7 [SIGNOR; PMID 34199813]
73. UBB+UBE2B complex activates TRAF7 [SIGNOR; PMID 34199813]
74. UBB+UBE2C complex activates TRAF7 [SIGNOR; PMID 34199813]
75. UBB+UBE2D1 complex activates TRAF7 [SIGNOR; PMID 34199813]
76. UBB+UBE2D2 complex activates TRAF7 [SIGNOR; PMID 34199813]
77. UBB+UBE2D3 complex activates TRAF7 [SIGNOR; PMID 34199813]
78. UBB+UBE2D4 complex activates TRAF7 [SIGNOR; PMID 34199813]
79. UBB+UBE2E1 complex activates TRAF7 [SIGNOR; PMID 34199813]
80. UBB+UBE2E2 complex activates TRAF7 [SIGNOR; PMID 34199813]
81. UBB+UBE2E3 complex activates TRAF7 [SIGNOR; PMID 34199813]
82. UBB+UBE2G1 complex activates TRAF7 [SIGNOR; PMID 34199813]
83. UBB+UBE2G2 complex activates TRAF7 [SIGNOR; PMID 34199813]
84. UBB+UBE2H complex activates TRAF7 [SIGNOR; PMID 34199813]
85. UBB+UBE2I complex activates TRAF7 [SIGNOR; PMID 34199813]
86. UBB+UBE2J1 complex activates TRAF7 [SIGNOR; PMID 34199813]
87. UBB+UBE2J2 complex activates TRAF7 [SIGNOR; PMID 34199813]
88. UBB+UBE2K complex activates TRAF7 [SIGNOR; PMID 34199813]
89. UBB+UBE2L3 complex activates TRAF7 [SIGNOR; PMID 34199813]
90. UBB+UBE2L5 complex activates TRAF7 [SIGNOR; PMID 34199813]
91. UBB+UBE2L6 complex activates TRAF7 [SIGNOR; PMID 34199813]
92. UBB+UBE2M complex activates TRAF7 [SIGNOR; PMID 34199813]
93. UBB+UBE2N complex activates TRAF7 [SIGNOR; PMID 34199813]
94. UBB+UBE2NL complex activates TRAF7 [SIGNOR; PMID 34199813]
95. UBB+UBE2Q1 complex activates TRAF7 [SIGNOR; PMID 34199813]
96. UBB+UBE2Q2 complex activates TRAF7 [SIGNOR; PMID 34199813]
97. UBB+UBE2R2 complex activates TRAF7 [SIGNOR; PMID 34199813]
98. UBB+UBE2S complex activates TRAF7 [SIGNOR; PMID 34199813]
99. UBB+UBE2T complex activates TRAF7 [SIGNOR; PMID 34199813]
100. UBB+UBE2U complex activates TRAF7 [SIGNOR; PMID 34199813]
101. UBB+UBE2V1 complex activates TRAF7 [SIGNOR; PMID 34199813]
102. UBB+UBE2V2 complex activates TRAF7 [SIGNOR; PMID 34199813]
103. UBB+UBE2W complex activates TRAF7 [SIGNOR; PMID 34199813]
104. UBB+UBE2Z complex activates TRAF7 [SIGNOR; PMID 34199813]
105. UBC+UBE2A complex activates TRAF7 [SIGNOR; PMID 34199813]
106. UBC+UBE2B complex activates TRAF7 [SIGNOR; PMID 34199813]
107. UBC+UBE2C complex activates TRAF7 [SIGNOR; PMID 34199813]
108. UBC+UBE2D1 complex activates TRAF7 [SIGNOR; PMID 34199813]
109. UBC+UBE2D2 complex activates TRAF7 [SIGNOR; PMID 34199813]
110. UBC+UBE2D3 complex activates TRAF7 [SIGNOR; PMID 34199813]
111. UBC+UBE2D4 complex activates TRAF7 [SIGNOR; PMID 34199813]
112. UBC+UBE2E1 complex activates TRAF7 [SIGNOR; PMID 34199813]
113. UBC+UBE2E2 complex activates TRAF7 [SIGNOR; PMID 34199813]
114. UBC+UBE2E3 complex activates TRAF7 [SIGNOR; PMID 34199813]
115. UBC+UBE2G1 complex activates TRAF7 [SIGNOR; PMID 34199813]
116. UBC+UBE2G2 complex activates TRAF7 [SIGNOR; PMID 34199813]
117. UBC+UBE2H complex activates TRAF7 [SIGNOR; PMID 34199813]
118. UBC+UBE2I complex activates TRAF7 [SIGNOR; PMID 34199813]
119. UBC+UBE2J1 complex activates TRAF7 [SIGNOR; PMID 34199813]
120. UBC+UBE2J2 complex activates TRAF7 [SIGNOR; PMID 34199813]
121. UBC+UBE2K complex activates TRAF7 [SIGNOR; PMID 34199813]
122. UBC+UBE2L3 complex activates TRAF7 [SIGNOR; PMID 34199813]
123. UBC+UBE2L5 complex activates TRAF7 [SIGNOR; PMID 34199813]
124. UBC+UBE2L6 complex activates TRAF7 [SIGNOR; PMID 34199813]
125. UBC+UBE2M complex activates TRAF7 [SIGNOR; PMID 34199813]
126. UBC+UBE2N complex activates TRAF7 [SIGNOR; PMID 34199813]
127. UBC+UBE2NL complex activates TRAF7 [SIGNOR; PMID 34199813]
128. UBC+UBE2Q1 complex activates TRAF7 [SIGNOR; PMID 34199813]
129. UBC+UBE2Q2 complex activates TRAF7 [SIGNOR; PMID 34199813]
130. UBC+UBE2R2 complex activates TRAF7 [SIGNOR; PMID 34199813]
131. UBC+UBE2S complex activates TRAF7 [SIGNOR; PMID 34199813]
132. UBC+UBE2T complex activates TRAF7 [SIGNOR; PMID 34199813]
133. UBC+UBE2U complex activates TRAF7 [SIGNOR; PMID 34199813]
134. UBC+UBE2V1 complex activates TRAF7 [SIGNOR; PMID 34199813]
135. UBC+UBE2V2 complex activates TRAF7 [SIGNOR; PMID 34199813]
136. UBC+UBE2W complex activates TRAF7 [SIGNOR; PMID 34199813]
137. UBC+UBE2Z complex activates TRAF7 [SIGNOR; PMID 34199813]
138. hsa-miR-126 targets the mRNA of TRAF7 [ncRDeathDB; PMID 25318608]
139. hsa-miR-126* targets the mRNA of TRAF7 [ncRDeathDB; PMID 25318608]
140. Binding partners, no direction known: TRAF7 [HINT, HPRD; PMID 14743216, 38178633]

Intercellular roles and location: intracellular
NetPath pathways: Tumor necrosis factor (TNF) alpha